EC 1.14.14.125: monacolin L hydroxylase

Reaction catalysed:
- monacolin L carboxylate + reduced [NADPH--hemoprotein reductase] + O2 = monacolin J carboxylate + oxidized [NADPH--hemoprotein reductase] + H2O + H(+)
Comments:
- A cytochrome P450 (heme-thiolate) protein.
- The enzyme from fungi also catalyzes the reaction of EC 1.14.14.124.
- Formerly EC 1.14.13.198.
Class: Oxidoreductases (EC 1.-.-.-) > Acting on paired donors, with incorporation or reduction of molecular oxygen. The oxygen incorporated need not be derived from O2 (EC 1.14.-.-) > With reduced flavin or flavoprotein as one donor, and incorporation of one atom of oxygen (EC 1.14.14.-)
Rhea reactions: monacolin L carboxylate + reduced [NADPH--hemoprotein reductase] + O2 = monacolin J carboxylate + oxidized [NADPH--hemoprotein reductase] + H2O + H(+) (RHEA:29599)
Cofactors recorded on its proteins: heme (3)
Pathways recorded on its proteins:
- Polyketide biosynthesis; lovastatin biosynthesis (3)

Swiss-Prot proteins (3 in 3 organisms):
- Aspergillus terreus: lovA (Q9Y7C8)
- Aspergillus terreus (strain NIH 2624 / FGSC A1156): lovA (Q0C8M4)
- Monascus pilosus (Red mold): mokC (Q3S2T8)
